Pathway figure: Metabolic pathways for torularhodin and unsaturated fatty acid biosynthesis in R
Paper: A Novel Rhodotorula evergladensis CXCN-6 Rich in Torularhodin and PUFAs with Potent Antioxidant and Anti-Inflammatory Activities. Chaiwoo Park, et al. Antioxidants (Basel). 2025 Dec;14(12). PMC12729354, F3

Caption: Overview of metabolic pathways for torularhodin and unsaturated fatty acid biosynthesis in R. evergladensis CXCN-6. This schematic illustrates the central carbon metabolism and its branching into carotenoid and lipid biosynthetic routes. Glucose enters the glycolytic (EMP) and tricarboxylic acid (TCA) pathways to generate acetyl-CoA, a key metabolic precursor. Acetyl-CoA serves as the starting substrate for both the mevalonate pathway—leading to isoprenoid intermediates (IPP, FPP, GGPP) and downstream carotenoids including phytoene, lycopene, β-carotene, torulene, and torularhodin—and the fatty acid synthesis pathway generating long-chain and polyunsaturated fatty acids (PUFAs). Enzymes and intermediates involved in the metabolic pathways are highlighted in red. The interconnection between torularhodin and PUFA production reflects shared carbon flux and redox cofactor balance, forming the biochemical basis for co-production of pigments and lipids in R. evergladensis CXCN-6
